KEGG pathway (hsa04151 P13K-AKT signaling pathway)
Exploring the Mechanisms of Traditional Chinese Herbal Therapy in Gastric Cancer: A Comprehensive Network Pharmacology Study of the Tiao-Yuan-Tong-Wei decoction. Juan Chen, et al. Pharmaceuticals (Basel). 2024 Apr;17(4). PMC11054859, F7

KEGG pathway (hsa04151 P13K-AKT signaling pathway). The red nodes represent up-regulated genes while the green ones are down-regulated genes. Two genes are linked together with solid lines if they function together in the present KEGG pathways while those connected with dotted lines do not function together

Possible Homo sapiens genes, matched automatically to the figure's text: MTOR, RHEB, TSC2, EIF4B, POR, RBL2, BAD, BCR, CD19, PTEN
